D-tagatose-1,6-bisphosphate aldolase subunit gatZ (gatZ, b2095, UniProt P0C8J8)

Organism: Escherichia coli K-12 MG1655
General function: Involved in catalytic activity
Specific function: Component of the tagatose-1,6-bisphosphate aldolase gatYZ that is required for full activity and stability of the Y subunit. Could have a chaperone-like function for the proper and stable folding of gatY. When expressed alone, gatZ does not show any aldolase activity. Is involved in the catabolism of galactitol

Reactions:
D-tagatofuranose 1,6-bisphosphate => Dihydroxyacetone phosphate + D-Glyceraldehyde 3-phosphate

Metabolites:
Adenosine triphosphate; ADP; D-Glyceraldehyde 3-phosphate; D-Tagatose 1,6-bisphosphate; D-Tagatose 6-phosphate; Dihydroxyacetone phosphate; Hydrogen ion

Gene Ontology:
Function: catalytic activity; kinase activity; tagatose-6-phosphate kinase activity; transferase activity; transferase activity, transferring phosphorus-containing groups
Process: alcohol metabolic process; alditol metabolic process; galactitol metabolic process; hexitol metabolic process; metabolic process; polyol metabolic process; small molecule metabolic process

References:
PMID 9278503, PMID 11976750, PMID 16738553, PMID 9097040, PMID 8955298